flavomannin-6,6'-dimethylether
Homo sapiens, Comparative Toxicogenomics Database, MeSH C544127

Flavomannin-6,6'-dimethylether results in increased expression of protein:
- CDKN1B (PMID 19686795)
